Gautam2020-Metabolic network of Thermotoga sp. Strain RQ7 (BioModels BIOMD0000001092): Pentose phosphate pathway
Organism: Thermotoga sp. RQ7
11 reactions and 11 genes.
The model assigns no subsystems; reactions are grouped by the KEGG pathway of their KEGG reaction, so a group may be only a fragment of its pathway.

reaction | equation | compartment | EC | gene rule | PMID
Glycerate kinase | ATP + (R)-Glycerate -> 2 Phospho D glycerate + ADP + H | cytosol | 2.7.1.31, 2.7.1.165 | TRQ7_RS07210 | -
6 Phospho D glucono 1 5 lactone lactonohydrolase c | H2O + 6 phospho D glucono 1 5 lactone -> H + 6 Phospho D gluconate | cytosol | 3.1.1.31 | TRQ7_RS08440 | -
6 phospho D gluconate NADP 2 oxidoreductase decarboxylating c | NADP + 6 Phospho D gluconate -> CO2 + NADPH + D Ribulose5 phosphate | cytosol | 1.1.1.44, 1.1.1.351 | TRQ7_RS02620 | -
Ribulose 5-phosphate 3-epimerase | D Ribulose5 phosphate <-> D Xylulose5 phosphate | cytosol | 5.1.3.1 | TRQ7_RS05870 | -
D Fructose 6 phosphate D glyceraldehyde 3 phosphate glycolaldehyde transferase c | D Erythrose4 phosphate + D Xylulose5 phosphate <-> D fructose 6 phosphate + Glyceraldehyde3_phosphate | cytosol | 2.2.1.1 | TRQ7_RS06100 | -
Transaldolase | Glyceraldehyde3_phosphate + Sedoheptulose7_phosphate <-> D Erythrose4 phosphate + D fructose 6 phosphate | cytosol | 2.2.1.2 | TRQ7_RS03290 | -
2-dehydro-3-deoxy-phosphogluconate aldolase | 2-Dehydro-3-deoxy-D-gluconate 6-phosphate <-> Glyceraldehyde3_phosphate + Pyruvate | cytosol | 4.1.2.14, 4.1.2.55 | TRQ7_RS04575 | -
Deoxyribose-phosphate aldolase | 2-Deoxy-D-ribose 5-phosphate <-> Acetaldehyde + Glyceraldehyde3_phosphate | cytosol | 4.1.2.4 | TRQ7_RS07080 | -
6-phosphogluconate dehydratase | 6 Phospho D gluconate -> 2-Dehydro-3-deoxy-D-gluconate 6-phosphate + H2O | cytosol | 4.2.1.12 | TRQ7_RS02665 | -
2-dehydro-3-deoxygluconokinase | 2-Dehydro-3-deoxy-D-gluconate + ATP <-> 2-Dehydro-3-deoxy-D-gluconate 6-phosphate + ADP + H | cytosol | 2.7.1.45, 2.7.1.178 | TRQ7_RS04570 | -
Phosphopentomutase 2 (deoxyribose) | 2-Deoxy-D-ribose 1-phosphate <-> 2-Deoxy-D-ribose 5-phosphate | cytosol | 5.4.2.7 | TRQ7_RS04065 | -

Genes: TRQ7_RS07210, TRQ7_RS08440, TRQ7_RS02620, TRQ7_RS02665, TRQ7_RS04575, TRQ7_RS05870, TRQ7_RS06100, TRQ7_RS03290, TRQ7_RS04570, TRQ7_RS04065, TRQ7_RS07080